Relations of Homo sapiens SPMIP3 in Comparative Toxicogenomics Database, through Pathway Commons

SPMIP3 is affected by aflatoxin B1 [PMID 27153756]; aristolochic acid A [PMID 33212167]; benzo[a]pyrene [PMID 27901495]; bis(2-ethylhexyl) phthalate [PMID 31163220]; bisphenol A [PMID 31601247]; cadmium atom [PMID 35301059]; fulvestrant [PMID 31601247].